MNXR163102: Transport of TrptyrGln, Extracellular

Reaction: PMF [side 1] + Trp-Tyr-Gln [side 1] = PMF [side 2] + Trp-Tyr-Gln [side 2]
Mass and charge balanced. Transport between compartments.
Compounds:
- PMF (MNXM01; mnx:PMF), H, charge 1, SMILES [H+]
- Trp-Tyr-Gln (MNXM744952; chebi:164897), C25H29N5O6, charge 0, SMILES NC(=O)CC[C@H](NC(=O)[C@H](CC1=CC=C(O)C=C1)NC(=O)[C@@H](N)CC1=CNC2=C1C=CC=C2)C(=O)O

The same reaction in each source database:
- BiGG TRPTYRGLNt (Transport of TrptyrGln, Extracellular): H+ [cytosol] + Tryptophanyl-Tyrosyl-Glutamine [cytosol] = H+ [extracellular] + Tryptophanyl-Tyrosyl-Glutamine [extracellular]
